Organism: Homo sapiens

Subunits
DNA-directed RNA polymerase I subunit RPA2 (POLR1B, UniProt Q9H9Y6), EC 2.7.7.6. DNA-dependent RNA polymerase catalyzes the transcription of DNA into RNA using the four ribonucleoside triphosphates as substrates. Second largest core component of RNA polymerase I which synthesizes ribosomal RNA precursors. Proposed to contribute to the polymerase catalytic activity and forms the polymerase active center together with the largest subunit. Pol I is composed of mobile elements and RPA2 is part of the core element with the central large cleft and probably a clamp element that moves to open and close the cleft (By similarity).
RNA polymerase I-specific transcription initiation factor RRN3 (RRN3, UniProt Q9NYV6). Required for efficient transcription initiation by RNA polymerase I. Required for the formation of the competent preinitiation complex (PIC). Dissociates from pol I as a consequence of transcription. In vitro, cannot activate transcription in a subsequent transcription reaction (By similarity).

Enzyme or complex: POLR1B-RRN3 complex